a_quinone (cpd29635) in ModelSEED biochemistry

formula C6O2R4, charge 0; SMILES *C1=C(*)C(=O)C(*)=C(*)C1=O

Synonyms: a quinone; p-benzoquinones; para-benzoquinones

ChEBI 132124

Formed in:
- a quinol [inside] + 2 Fe(III)-[cytochrome c] [outside] <=> 2 H+ [outside] + a_quinone [inside] + 2 Fe(II)-[cytochrome c] [outside] (rxn48685)
- O2 + Methane + a quinol <=> H2O + Methanol + a_quinone (rxn49951)
- H+ + a quinol + oxidized coenzyme F420-(gamma-L-Glu)(n) <=> a_quinone + reduced coenzyme F420-(gamma-L-Glu)(n) (rxn51035)
- O2 + 2 a quinol <=> 2 H2O + 2 a_quinone (rxn53881)
- H+ + Nitrate + a quinol <=> H2O + Nitrite + a_quinone (rxn54033)
Consumed in:
- a_quinone + a (2R)-2-hydroxycarboxylate <=> H+ + a quinol + a 2-oxocarboxylate (rxn48674)
- H+ + Reduced nicotinamide riboside + a_quinone <=> N-Ribosylnicotinamide + a quinol (rxn48751)
- H2O + a_quinone + an_aldehyde <=> a quinol + a carboxylate (rxn48867)
- NADPH + H+ + 2 a_quinone <=> NADP + 2 a 1,4-benzosemiquinone (rxn48896)
- Glycerol-3-phosphate + a_quinone <=> Glycerone-phosphate + a quinol (rxn49245)
- a_quinone + [DsbA protein]-dithiol <=> a quinol + [DsbA protein]-disulfide (rxn49378)
- Quinate + a_quinone <=> 5-Dehydroquinate + a quinol (rxn49563)
- L-Proline + a_quinone <=> H+ + 1-Pyrroline-5-carboxylate + a quinol (rxn49572)
- S-Dihydroorotate + a_quinone <=> Orotate + a quinol (rxn49931)
- H+ + H2S + a_quinone <=> S + a quinol (rxn49937)
- 9,9'-Di-cis-zeta-carotene + 2 a_quinone <=> 7,9,7',9'-Tetra-cis-lycopene + 2 a quinol (rxn49980)
- 9,9'-Di-cis-zeta-carotene + a_quinone <=> 7,9,9'-tricis-Neurosporene + a quinol (rxn49981)
- 7,9,9'-tricis-Neurosporene + a_quinone <=> 7,9,7',9'-Tetra-cis-lycopene + a quinol (rxn49982)
- Succinate + a_quinone <=> Fumarate + a quinol (rxn51194)
- H2O + D-Amino acid + a_quinone <=> NH3 + a quinol + a 2-oxocarboxylate (rxn52196)
- L-Malate + a_quinone <=> Oxaloacetate + a quinol (rxn52199)
- NADH + H+ + a_quinone <=> NAD + a quinol (rxn52227)
- NADPH + H+ + a_quinone <=> NADP + a quinol (rxn52228)
- Shikimate + a_quinone <=> 3-Dehydroshikimate + a quinol (rxn52393)
- D-Glucose + a_quinone <=> Gluconolactone + a quinol (rxn52456)
- Formate + H+ + a_quinone <=> CO2 + a quinol (rxn52653)
- H2O + CO + a_quinone <=> CO2 + H+ + a quinol (rxn52707)
- n-Butanol + a_quinone <=> Butanal + a quinol (rxn52839)
- H2O + 2 a_quinone + (-)-DCA-C <=> H+ + (-)-DCA-CC + 2 a quinol (rxn52843)
- a_quinone + (-)-DCA-C <=> (-)-DCA-CL + a quinol (rxn52844)
- H2O + a_quinone + (-)-DCA-CL <=> H+ + (-)-DCA-CC + a quinol (rxn52845)
- H2O + 2 a_quinone + (+)-DCA-C <=> H+ + (+)-DCA-CC + 2 a quinol (rxn52849)
- a_quinone + (+)-DCA-C <=> (+)-DCA-CL + a quinol (rxn52850)
- H2O + a_quinone + (+)-DCA-CL <=> H+ + (+)-DCA-CC + a quinol (rxn52851)
- H+ + Sulfite + H2S + a_quinone <=> H2S2O3 + a quinol (rxn53008)
- H2O + Sulfite + a_quinone <=> Sulfate + H+ + a quinol (rxn53011)
- H2O + a_quinone + L-methionyl-[protein] <=> a quinol + L-methionyl-(S)-S-oxide-[protein] (rxn53117)
- H2O + a_quinone + L-methionyl-[protein] <=> a quinol + L-methionyl-(R)-S-oxide-[protein] (rxn53118)
- D-Lactate + a_quinone <=> Pyruvate + a quinol (rxn53156)
- H2O + Selenite + a_quinone <=> Selenate + a quinol (rxn53187)
- 2 H+ + Donor-H2 + a_quinone <=> Sulfur-Acceptors + a quinol (rxn53222)
- trans-4-Hydroxy-L-proline + a_quinone <=> H+ + 3-Hydroxy-L-1-pyrroline-5-carboxylate + a quinol (rxn53325)
- GSH + H+ + H2S + a_quinone <=> S-Sulfanylglutathione + a quinol (rxn53835)
- NADH [inside] + 5 H+ [inside] + a_quinone [inside] <=> NAD [inside] + 4 H+ [outside] + a quinol [inside] (rxn54367)
- NADPH [inside] + 5 H+ [inside] + a_quinone [inside] <=> NADP [inside] + 4 H+ [outside] + a quinol [inside] (rxn54368)
- (S)-2-Hydroxyglutarate + a_quinone <=> 2-Oxoglutarate + a quinol (rxn54521)
- a_quinone + [DsbB protein]-dithiol <=> a quinol + [DsbB protein]-disulfide (rxn55092)
- ProtoporphyrinogenIX + 3 a_quinone <=> Protoporphyrin + 3 a quinol (rxn55772)
- NADH + H+ + 2 a_quinone <=> NAD + 2 a 1,4-benzosemiquinone (rxn55985)